Reaction: (2S)-3-(4-hydroxyphenyl)-2-isocyanopropanoate (MNXM1108580) + formaldehyde (MNXM1364673) + hydroxyacetone (MNXM1744) + phosphate (MNXM9) + H2O (WATER) = D-ribulose 5-phosphate (MNXM145) + L-tyrosine (MNXM76)
Mass and charge balanced.
Compounds:
- (2S)-3-(4-hydroxyphenyl)-2-isocyanopropanoate (MNXM1108580; seedM:cpd34707), C10H9NO3, charge 0, SMILES C#[N+][C@@H](CC1=CC=C(O)C=C1)C(=O)[O-]
- formaldehyde (MNXM1364673; chebi:16842), CH2O, charge 0, SMILES [H]C([H])=O
- hydroxyacetone (MNXM1744; chebi:27957), C3H6O2, charge 0, SMILES CC(=O)CO
- phosphate (MNXM9; chebi:43474), HO4P, charge -2, SMILES [H]OP(=O)([O-])[O-]
- H2O (WATER; mnx:WATER), H2O, charge 0, SMILES [H]O[H]
- D-ribulose 5-phosphate (MNXM145; chebi:58121), C5H9O8P, charge -2, SMILES O=C(CO)[C@H](O)[C@H](O)COP(=O)([O-])[O-]
- L-tyrosine (MNXM76; chebi:58315), C9H11NO3, charge 0, SMILES [NH3+][C@@H](CC1=CC=C(O)C=C1)C(=O)[O-]

The same reaction in each source database:
- ModelSEED: L-Tyrosine + D-Ribulose5-phosphate = H2O + Phosphate + Formaldehyde + Acetol + (2S)-3-(4-hydroxyphenyl)-2-isocyanopropanoate

Names: L-tyrosine isonitrile synthase
EC numbers: 4.1.99.24 (L-tyrosine isonitrile synthase)
Source identifiers: ModelSEED rxn42764
MetaNetX MNXR192521
